# Tramadol Metabolism Pathway (SMP0000637, PW000613)

Organism: Homo sapiens
Category: Metabolite Pathway / Drug Metabolism

## Reactions and transport
1. NADH + Oxygen + Tramadol => Water + N-Desmethyltramadol + Formaldehyde + NAD; enzyme: Cytochrome P450 2B6 (CYP2B6), Cytochrome P450 3A4 (CYP3A4); EC 1.14.13.-; in Endoplasmic Reticulum Membrane
2. NADH + Oxygen + N-Desmethyltramadol => Water + Formaldehyde + NAD + N,O-Didesmethyltramadol; enzyme: Cytochrome P450 2D6 (CYP2D6); EC 1.14.14.1; in Endoplasmic Reticulum Membrane
3. N,O-Didesmethyltramadol => N,N,O-Tridesmethyltramadol; in Cytoplasm
4. NADH + Oxygen + N-Desmethyltramadol => Water + Formaldehyde + NAD + N,N-Didesmethyltramadol; enzyme: Cytochrome P450 3A4 (CYP3A4), Cytochrome P450 2B6 (CYP2B6); EC 1.14.13.-; in Endoplasmic Reticulum Membrane
5. N,N-Didesmethyltramadol => N,N,O-Tridesmethyltramadol; in Cytoplasm
6. NADH + Oxygen + Tramadol => Water + Formaldehyde + NAD + O-Desmethyltramadol; enzyme: Cytochrome P450 2D6 (CYP2D6); EC 1.14.14.1; in Endoplasmic Reticulum Membrane
7. Transport: O-Desmethyltramadol [Extracellular Space] => O-Desmethyltramadol [Cytoplasm]; transporter: Solute carrier family 22 member 1 (SLC22A1)
8. Uridine diphosphate glucuronic acid + O-Desmethyltramadol => Uridine 5'-diphosphate + O-Desmethyltramadol glucuronide; enzyme: UDP-glucuronosyltransferase 2B7 (UGT2B7), UDP-glucuronosyltransferase 1-8 (UGT1A8); EC 2.4.1.17; in Endoplasmic Reticulum Membrane
9. O-Desmethyltramadol glucuronide [Cytoplasm] + Water [Cytoplasm] + Adenosine triphosphate [Cytoplasm] => O-Desmethyltramadol glucuronide [Cytoplasm] + Hydrogen Ion [Cytoplasm] + Adenosine diphosphate [Cytoplasm]; enzyme: Canalicular multispecific organic anion transporter 1 (ABCC2) in Cell Membrane
10. NADH + Oxygen + O-Desmethyltramadol => Water + Formaldehyde + NAD + N,O-Didesmethyltramadol; enzyme: Cytochrome P450 2D6 (CYP2D6); EC 1.14.14.1; in Endoplasmic Reticulum Membrane

## Proteins
Cytochrome P450 2D6 (CYP2D6, P10635); Cytochrome P450 3A4 (CYP3A4, P08684); Cytochrome P450 2B6 (CYP2B6, P20813); UDP-glucuronosyltransferase 1-8 (UGT1A8, Q9HAW9); UDP-glucuronosyltransferase 2B7 (UGT2B7, P16662); Solute carrier family 22 member 1 (SLC22A1, O15245); Canalicular multispecific organic anion transporter 1 (ABCC2, Q92887)

## Metabolites
Adenosine diphosphate; Adenosine triphosphate; Formaldehyde; Hydrogen Ion; N,N,O-Tridesmethyltramadol; N,N-Didesmethyltramadol; N,O-Didesmethyltramadol; N-Desmethyltramadol; NAD; NADH; O-Desmethyltramadol; O-Desmethyltramadol glucuronide; Oxygen; Tramadol; Uridine 5'-diphosphate; Uridine diphosphate glucuronic acid; Water

## Summary
Tramadol (also named Ultram) is a class of opioid pain medication that used for treating pain. Metabolism of tramadol mainly happened in liver cell. The N-demethylation of tramadol is catalyzed by the cytochrome CYP3A4 and CYP2B6 to form N-Desmethyltramadol, which further metabolized to N,N-Didesmethyltramadol through CYP3A4 and CYP2B6 and to N,O-Didesmethyltramadol through CYP2D6. The O-demethylation of tramadol is catalyzed by the cytochrome CYP2D6 to form O-Desmethyltramadol, which further metabolized to O-Desmethyltramadol glucuronide through UDP-glucuronosyltransferase 2B7 and UDP-glucuronosyltransferase 1-8. O-Desmethyltramadol can also be metabolized to N,O-Didesmethyltramadol through CYP2D6.

## References
PMID 8229760, PMID 9671098, PMID 11240075, PMID 28920461, PMID 15509185, PMID 8982709, PMID 10961373, PMID 11454734, PMID 11470993, PMID 15190123, PMID 2573390, PMID 11181494, PMID 3460094, PMID 3267210, PMID 2574001, PMID 15768052, PMID 21289075, PMID 2159463